Organism: Oryza sativa

Steps, following the curated links (steps without a link are placed after those that make their inputs):

Step 1: IMP dehydrogenase
Inputs: H2O + NAD+ [peroxisomal matrix] + IMP [peroxisomal matrix]
Outputs: NADH [peroxisomal matrix] + XMP [peroxisomal matrix]
Catalysed by: CBS domain containing protein (Os03g0780500) [peroxisomal matrix], IMP dehydrogenase activity (EC 1.1.1.205)
Where:
  XMP = 5'-xanthylate(2-)
Followed by: step 2

Step 2: Formation of xanthosine
Inputs: H2O + XMP [cytosol]
Outputs: Pi [cytosol] + xanthosine [cytosol]
Followed by: step 3

Step 3: Xanthine formation
Inputs: xanthosine + Pi
Outputs: ribose-1-phosphate + xanthine
Takes place in: cytosol
Where:
  ribose-1-phosphate = alpha-D-ribose 1-phosphate
  xanthine = 9H-xanthine
Followed by: step 4

Step 4: Xanthine dehydrogenase
Inputs: H2O + NAD+ [cytosol] + xanthine [cytosol]
Outputs: H+ [cytosol] + NADH [cytosol] + urate [cytosol]
Catalysed by: xanthine dehydrogenase (XDH) [cytosol], xanthine dehydrogenase activity (EC 1.17.1.4)
Where:
  urate = 7,9-dihydro-1H-purine-2,6,8(3H)-trione
Followed by: step 5

Step 5: Urate oxidase
Inputs: H2O + O2 + urate [peroxisomal matrix]
Outputs: 5-hydroxyisouric acid [peroxisomal matrix] + H2O2 [peroxisomal matrix]
Catalysed by: uricase (Os01g0865100) [peroxisomal matrix], urate oxidase activity (EC 1.7.3.3)
Followed by: step 6

Step 6: Hydroxyisourate hydrolase
Inputs: H2O + 5-hydroxyisouric acid [peroxisomal matrix]
Outputs: 5-hydroxy-2-oxo-4-ureido-2,5-dihydro-1H imidazole-5-carboxylate [peroxisomal matrix]
Catalysed by: Hydroxyisourate hydrolase (LOC4333020) [peroxisomal matrix], hydroxyisourate hydrolase activity (EC 3.5.2.17)
Evidence (PubMed): 22369364
Followed by: step 7

Step 7: Allantoin formation
Inputs: 5-hydroxy-2-oxo-4-ureido-2,5-dihydro-1H imidazole-5-carboxylate
Outputs: allantoin + CO2
Takes place in: cytosol
Leads on, in another pathway, to: Conversion of allantoin to allantoate

Step 8: Transport of 5-hydroxy-2-oxo-4-ureido-2,5-dihydro-1H imidazole-5-carboxylate
Inputs: 5-hydroxy-2-oxo-4-ureido-2,5-dihydro-1H imidazole-5-carboxylate [peroxisomal matrix]
Outputs: 5-hydroxy-2-oxo-4-ureido-2,5-dihydro-1H imidazole-5-carboxylate [cytosol]

Step 9: Transport of urate
Inputs: urate [cytosol]
Outputs: urate [peroxisomal matrix]

Step 10: IMP dehydrogenase
Inputs: H2O + NAD+ [plastid stroma] + IMP [plastid stroma]
Outputs: NADH [plastid stroma] + XMP [plastid stroma]
Catalysed by: CBS domain containing protein [plastid], IMP dehydrogenase activity (EC 1.1.1.205)
Where:
  CBS domain containing protein = any of CBS domain containing protein (Os01g0961200), CBS domain containing protein (Os12g0169400), CBS domain containing protein (Os11g0170300)

Step 11: IMP dehydrogenase
Inputs: H2O + NAD+ [mitochondrial matrix] + IMP [mitochondrial matrix]
Outputs: NADH [mitochondrial matrix] + XMP [mitochondrial matrix]
Catalysed by: CBS domain containing protein [mitochondrion], IMP dehydrogenase activity (EC 1.1.1.205)

Step 12: Transport of xanthosine-5-phosphate
Inputs: XMP [mitochondrial matrix] + XMP [peroxisomal matrix] + XMP [plastid stroma]
Outputs: XMP [cytosol]

Participating genes (9): LOC4333020, LOC_Os11g30350, Os01g0865100, Os01g0923300, Os01g0961200, Os03g0780500, Os11g0170300, Os12g0169400, XDH

Pathway: Ureide biosynthesis
Plant Reactome R-OSA-1119407; GO: ureide biosynthetic process (GO:0010137)

Part of: Nucleotide metabolism

Allantoin is a heterocyclic nitrogen compound derived from purine. Allantoin in rice grains likely to play some role in providing plant growth and stress resistance ability during seed germination and seedling stage and serves as a beneficial antioxidant (Wang et al., 2012). Allantoin acts as an agent participating in chemical interactions between plants other species including insects, phytonematodes, plants and microorganisms (Arlian et al., 1996; Barbosa et al., 1999; Grassi et al., 2005; Wang et al., 2010). It also play important role in assimilation, metabolism, transport and storage of nitrogen in plants (Todd et al., 2006). In plants, two major forms of organic nitrogen compounds that can be transported, (i) amides (such as L-asparagine and L-glutamine), and (ii) ureides (such as allantoin and allantoate). Temperate-region legumes, such as pea, are amide exporters, while legumes of tropical origin, such as soybean, kidney bean and peanut, export nitrogen in the form of ureides.
Data source: RiceCyc
Evidence (PubMed): 22369364